Reaction catalysed:
- alpha,alpha-trehalose 6-phosphate + H2O = alpha,alpha-trehalose + phosphate
Rhea reactions: alpha,alpha-trehalose 6-phosphate + H2O = alpha,alpha-trehalose + phosphate (RHEA:23420)
Cofactors recorded on its proteins: Mg(2+) (23), a divalent metal cation (21), Mn(2+) (3), Co(2+) (1), Zn(2+) (1)
Pathways recorded on its proteins:
- Glycan biosynthesis; trehalose biosynthesis (37)
- Carbohydrate biosynthesis (4)

Swiss-Prot proteins (45 in 26 organisms):
- Arabidopsis thaliana (Mouse-ear cress): TPPA (O64896), TPPB (Q9C9S4), TPPC (F4I1A6), TPPD (Q67XC9), TPPE (Q67X99), TPPF (Q9SU39), TPPG (Q9SUW0), TPPH (Q8GWG2), TPPI (F4KFG5), TPPJ (Q5HZ05)
- Brugia malayi (Filarial nematode worm): Bm1_08695 (A8NS89)
- Caenorhabditis briggsae: gob-1 (A8X485)
- Caenorhabditis elegans: gob-1 (Q9XTQ5)
- Encephalitozoon cuniculi (strain GB-M1) (Microsporidian parasite): ECU01_0870 (Q8SSL0)
- Escherichia coli (strain K12): otsB (P31678)
- Mycobacterium avium (strain 104): otsB (A0QKN5)
- Mycobacterium bovis (strain ATCC BAA-935 / AF2122/97): otsB (Q7TWL7)
- Mycobacterium bovis (strain BCG / Pasteur 1173P2): otsB (A1KP65)
- Mycobacterium leprae (strain TN): otsB (Q49734)
- Mycobacterium marinum (strain ATCC BAA-535 / M): otsB (B2HDP8)
- Mycobacterium tuberculosis (strain ATCC 25177 / H37Ra): otsB (A5U846)
- Mycobacterium tuberculosis (strain ATCC 25618 / H37Rv): otsB (P9WFZ5)
- Mycobacterium tuberculosis (strain CDC 1551 / Oshkosh): otsB (P9WFZ4)
- Mycobacterium ulcerans (strain Agy99): otsB (A0PMI0)
- Mycolicibacterium paratuberculosis (strain ATCC BAA-968 / K-10) (Mycobacterium paratuberculosis): otsB (Q73U90)
- Oryza sativa subsp. japonica (Rice): TPP10 (Q0D6F4), TPP1 (Q75WV3), TPP2 (Q9FWQ2), TPP3 (Q7XI41), TPP4 (Q6ZGP8), TPP5 (Q7XT34), TPP6 (Q6ZAL2), TPP7 (Q6H5L4), TPP8 (Q0DDI1), TPP9 (Q10KF5)
- Saccharomyces cerevisiae (strain ATCC 204508 / S288c) (Baker's yeast): TPS2 (P31688)
- Salmonella typhimurium (strain LT2 / SGSC1412 / ATCC 700720): otsB (P0CL50)
- Salmonella typhimurium (strain SL1344): otsB (E1WGG9)
- Schizosaccharomyces pombe (strain 972 / ATCC 24843) (Fission yeast): tpp1 (P78875), tps2 (O14145)
- Sinorhizobium fredii (strain NBRC 101917 / NGR234): otsB (P55611)
- Thermoplasma acidophilum (strain ATCC 25905 / DSM 1728 / JCM 9062 / NBRC 15155 / AMRC-C165): Ta1209 (Q9HIW7)
- Thermoproteus tenax (strain ATCC 35583 / DSM 2078 / JCM 9277 / NBRC 100435 / Kra 1): tpsp (G4RK44)
- Zea mays (Maize): RA3 (Q1W5S8)
- Zygosaccharomyces rouxii (Yeast) (Saccharomyces rouxii): TPS2 (Q9P4D3)

This is EC 3.1.3.12, trehalose-phosphatase.
Other names: trehalose 6-phosphate phosphatase
Class: Hydrolases (EC 3.-.-.-) > Acting on ester bonds (EC 3.1.-.-) > Phosphoric monoester hydrolases (EC 3.1.3.-)
